Demyelinating Diseases
Organism: Homo sapiens
Source: DisGeNet, disease

Members (7):
1. IGF1, MAT1A, MBP, MOG, PMP22, SIRT1, TP53